Zur regulon
Photorhabdus luminescens subsp. laumondii TTO1, RegPrecise 3

Biological process: Zinc homeostasis
Effector: Zinc ion, (Zn2+)
Regulator family: FUR
Regulator locus tag: plu4373
Regulog: Zur - Enterobacteriales
Regulator type: Transcription factor
Regulation mode: repressor
Size: 5 genes in 3 operons
Method: comparative genomics reconstruction; positions are relative to the first gene's start codon

Regulated operons:
- znuC-znuB. Site: GAATTGTTATATTATAACATCTC at -48 (score 6.6). Genes: znuC (plu2114): high-affinity zinc ABC transporter, ATP-binding protein; znuB (plu2113): high-affinity zinc ABC transporter, membrane component.
- znuA. Site: GAGATGTTATAATATAACAATTC at -51 (score 6.6). Genes: znuA (plu2115): high-affinity zinc ABC transporter, substrate-binding protein.
- rpmE2-rpmJ2. Site: GTAATGTTATATTATTACAATTT at -32 (score 6.2). Genes: rpmE2 (plu0036): 50S ribosomal protein L31 paralog; rpmJ2 (plu0035): 50S ribosomal protein L36 paralog.
